gadodiamide
Mus musculus, Comparative Toxicogenomics Database, MeSH C064925

Gadodiamide results in decreased expression of mRNA:
- Adipoq, Fabp4, Pparg (PMID 37437671)

Gadodiamide results in decreased expression of protein:
- Adipoq, Fabp4, Pparg (PMID 37437671)

Effects on cell and tissue processes:
- gadodiamide results in decreased lipid droplet formation, in 3T3-L1 Cells (PMID 37437671)
- gadodiamide results in increased xenobiotic transport, in 3T3-L1 Cells, Intracellular Space (PMID 37437671)
- [gadodiamide results in increased xenobiotic transport] which results in increased chemical synthesis of Gadolinium, in 3T3-L1 Cells, Intracellular Space (PMID 37437671)
